Pathway: UMP biosynthesis via salvage pathway
Organism: Escherichia coli O81 (strain ED1a)

Class: Pyrimidine metabolism

Sub-pathway: UMP from uracil
Step 1 of 1: Uracil phosphoribosyltransferase, gene upp (ECED1_2921), UniProt B7MYC5, EC 2.4.2.9
  UMP + diphosphate = 5-phospho-alpha-D-ribose 1-diphosphate + uracil [RHEA:13017]
  Cofactors: Mg(2+)
  Regulation: Allosterically activated by GTP.
  Function: Catalyzes the conversion of uracil and 5-phospho-alpha-D-ribose 1-diphosphate (PRPP) to UMP and diphosphate.
  Evidence for the pathway: by sequence model
